# aminoglycoside 3'-phosphotransferase I
KEGG ortholog K19272
Symbol: aph3-I
EC: 2.7.1.95

Functional classification
KEGG Orthology (KO) > Brite Hierarchies > Protein families: signaling and cellular processes > Antimicrobial resistance genes
Enzymes > 2. Transferases > 2.7  Transferring phosphorus-containing groups > 2.7.1  Phosphotransferases with an alcohol group as acceptor > 2.7.1.95  kanamycin kinase
Antimicrobial resistance genes > Gene variants > Aminoglycoside resistance genes > O-Phosphotransferases
Antimicrobial resistance: KEGG signatures [br01600.html] > Signature KOs for antimicrobial resistance

Cross-references
GO: 0008910

References
Schwarz S et al. Molecular basis of bacterial resistance to chloramphenicol and florfenicol. FEMS Microbiol Rev 28:519-42 (2004) doi:10.1016/j.femsre.2004.04.001
Oka A et al. Nucleotide sequence of the kanamycin resistance transposon Tn903. J Mol Biol 147:217-26 (1981) PMID:6270337
